Transport systems of one family in the Transporter Classification Database (Ribosomally synthesized protein/peptide toxins/agonists that target channels and carriers).

The α-neurotoxin BmK-MI precursor/x-ray structure known to 1.4 Å (Guan et al., 2004) (α-subfamily)ScorpionsBmK-MI of Mesobuthus (Buthus) martensii (84 aas; P45697)
Protein: P45697 - Alpha-like toxin BmK M1 - Olivierus martensii (Manchurian scorpion) (Mesobuthus martensii) - Secreted
Structures: 1DJT, 1SN1, 1T7A, 1T7B, 1T7E, 1ZU3, 1ZUT, 1ZVE, 1ZVG, 1ZYV, 1ZYW
PMIDs: 9248001, 8896191, 11322948, 12705833, 12692120, 15677695, 10089445, 10493862, 15321715, 16209876

Markatoxin-III (MkTx-III) precursorScorpionsMkTx-III of Mesobuthus (Buthus) martensii (85 aas; P59853)
Protein: P59853 - Makatoxin-3 - Olivierus martensii (Manchurian scorpion) (Mesobuthus martensii) - Secreted
PMIDs: 10978740

Non-toxic immunogenic venom protein, NTxp, precursorScorpionsNTxp of Tityus serrulatus (84 aas; O77463)
Protein: O77463 - Toxin Ts4 - Tityus serrulatus (Brazilian yellow scorpion) - 1 TMS - Secreted
PMIDs: 10080354, 9080578

Depressant anti-insect-specific toxin 2 precursor, LqqIT2ScorpionsLqqIT2 of Leiurus quinquestriatus (82 aas; P19855)
Protein: P19855 - Beta-insect depressant toxin LqqIT2 - Leiurus quinquestriatus quinquestriatus (Egyptian scorpion) (Deathstalker scorpion) - 1 TMS - Secreted
PMIDs: 12467668, 2311768, 2029523, 8431601, 15733572

Excitatory insect-selective toxin 1 precursor, BmKIT1 (binds voltage independently to Na+ channels, shifting the voltage of activation to more negative potentials) ScorpionsBmKIT1 of Buthus martensii (88 aas; O61668)
Protein: O61668 - Beta-insect excitatory toxin BmKIT1 - Olivierus martensii (Manchurian scorpion) (Mesobuthus martensii) - 1 TMS - Secreted
Structures: 1WWN
PMIDs: 10078863, 8068186, 11042276, 16970911

Pain-inducing α-toxin of 97 aas, CvIV4 (Rowe et al. 2011). CvIV4 slowed the fast inactivation of Na(v)1.7, a Na+ channel expressed in peripheral pain-pathway neurons (nociceptors), but did not affect the Na(v)1.8-based sodium currents of these neurons. CvIV4 also slowed the fast inactivation of Na(v)1.2, Na(v)1.3 and Na(v)1.4. The effects of CvIV4 are similar to Old World α-toxins that target Na(v)1.7 (AahII, BmK MI, LqhIII, OD1).
Example: CvIV4 of Centruroides vittatus [Scorpions]
Protein: F8UWP3 - Alpha-toxin CvIV4 - Centruroides vittatus (Striped bark scorpion) - 1 TMS

AahII; neurotoxin 2 of 85 aas. Scorpion α-toxins bind voltage-independently at site-3 of sodium channels (Nav) and inhibit the inactivation of the activated channels, thereby blocking neuronal transmission. This toxin is active against mammals.
Example: AahII of Androctonus australis (Sahara scorpion) [Animals]
Protein: P01484 - Alpha-mammal toxin AaH2 - Androctonus australis (Sahara scorpion) - Secreted
Structures: 1AHO, 1PTX, 1SEG, 4AEI, 6NT4

α-Neurotoxin of 67 aas from the yellow scorpion, LqhIII. Binds voltage-independently at site-3 of sodium channels and inhibits the inactivation of the activated channels, modulating inactivation by hindering voltage-sensor movement, thereby blocking neuronal transmission (Ma et al. 2013). Dissociation is voltage-dependent. This alpha-like toxin is highly toxic to insects and competes with LqhaIT on binding to insect sodium channels. Differs from classical anti-mammalian alpha-toxins as it inhibits sodium channel inactivation in cell bodies of hippocampus brain neurons, on which the anti-mammalian Lqh2 is inactive, and is unable to affect Nav1.2 in the rat brain, on which Lqh2 is highly active (Rowe et al. 2011).
Example: LqhIII of Leiurus quinquestriatus hebraeus [Animals (scorpions)]
Protein: P56678 - Alpha-like toxin Lqh3 - Leiurus hebraeus (Hebrew deathstalker scorpion) (Leiurus quinquestriatus hebraeus) - Secreted
Structures: 1BMR, 1FH3

Drosomycin, an antimicrobial antifungal peptide of 70 aas and 1 N-terminal TMS. Targets tetrodttoxin resistant Na+ channels (Zhu et al. 2010) including the Drosophila Na+ channel (Cohen et al. 2009).
Example: Drosomycin of Drosophila melanogaster [Animals]
Protein: Drs (P41964) - Drosomycin - Drosophila melanogaster (Fruit fly) - 1 TMS - Secreted
Structures: 1MYN

U3m-buthitoxin-Hj1a, partial, of 83 aas.
Example: Hj1a of Hottentotta judaicus
Protein: ADY39516.1 - U3m-buthitoxin-Hj1a, partial - Hottentotta judaicus

Toxin TdNa9 of 85 aas and 1 TMS. This toxin binds, in vitro, to sodium channels and inhibits the inactivation of the activated channels.
Example: TdNa9 of Tityus discrepans (Venezuelan scorpion)
Protein: C9X4K7 - Toxin TdNa9 - Tityus discrepans (Venezuelan scorpion) - Secreted

Galiomycin of 68 aas and 1 N-terminal TMS. It is an antifungal agent.
Example: Gali of Helicoverpa zea (Corn earworm moth) (Heliothis zea)
Protein: S5TR00 - Galiomicin - Helicoverpa zea (Corn earworm moth) - Secreted

Scorpion toxin, Cn12 of 67 aas and four disulfide bridges. he NMR structure has been determined. It has a beta-toxin sequence but alpha-like physiological activity (del Río-Portilla et al. 2004). It binds voltage-independently at site-3 of sodium channels (Nav) to inhibit the inactivation of the activated channels, thereby blocking neuronal transmission.
Example: Cn12 of Centruroides noxius (Mexican scorpion)
Protein: P63019 - Alpha-toxin Cn12 - Centruroides noxius (Mexican scorpion) - Secreted
Structures: 1PE4

Anti-crustacean-specific toxin 1 (β-subfamily)ScorpionsAnti-crustacean-specific toxin 1 of Centruroides limpidus (66 aas; P45667)
Protein: P45667 - Toxin Cll1 - Centruroides limpidus (Mexican scorpion) - Secreted
PMIDs: 7727365

Beta-anti-mammalian scorpian toxin, Css4 of 87 aas and 1 N-terminal TMS. Beta toxins bind voltage-independently at site-4 of sodium channels (Nav) and shift the voltage of activation toward more negative potentials, thereby affecting sodium channel activation and promoting spontaneous and repetitive firing (Cestèle et al. 2001). This toxin is active only on Na+ channels in mammals (Cestèle et al. 1998). Binding results from electrostatic interactions in domain II of the Na+ channels (Mantegazza and Cestèle 2005).
Example: Css4 of Centruroides suffusus (Durango bark scorpion)
Protein: P60266 - Beta-mammal toxin Css4 - Centruroides suffusus (Durango bark scorpion) - 1 TMS - Secreted

Uncharacterized protein of 100 aas and 1 N-terminal TMS.
Example: UP of Setaria viridis
Protein: TKW02011.1 - hypothetical protein SEVIR_8G216600v2 - Setaria viridis - 1 TMS

Conotoxin Mr22.1 of 90 aas and 1 N-terminal TMS. This protein aligns with 9.B.1.1.9.
Example: Conotoxin of Conus marmoreus
Protein: P0DM16 - Conotoxin Mr22.1 - Conus marmoreus (Marble cone) - 1 TMS - Secreted

Conotoxin precursor superfamily E, partial, of 86 aas and 1 N-terminal TMS.
Example: Conotoxin of Conus ermineus
Protein: AXL95534 - AXL95534.1 conotoxin precursor superfamily E, partial - Conus ermineus - 1 TMS

Conotoxin Vc22.1 of 91 aas and 1 N-terminal TMS.
Example: C-Vc22 of Conus victoriae (Queen Victoria cone)
Protein: W4VS70 - Conotoxin Vc22.1 - Conus victoriae (Queen Victoria cone) - 1 TMS - Secreted

Conopeptide im005 of 83 aas and 1 N-terminal TMS.
Example: C-im005 of Conus imperialis
Protein: AME17663 - AME17663.1 conopeptide im005 - Conus imperialis - 1 TMS

The entry described above is The Long (4C-C) Scorpion Toxin (L-ST) Superfamily (TC 8.B.1).